Candidate Mus musculus genes, from OCR of the figure and alias matching: Shh, Mtor, Fh1

Caption: Proposed mechanisms involved in the anti-fibrotic activity of embelin. The anti-fibrotic activity of embelin is thus far reported in PC model, where it can inhibit PSC survival in a dose-dependent manner. Embelin down-regulated the SHH signaling pathway and consequently, the expression of fibrogenic mediators, such as α-SMA, fibronectin, type I collagen is decreased. This suggests that embelin able to alleviate the development of fibrosis.
Paper: Selective phytochemicals targeting pancreatic stellate cells as new anti-fibrotic agents for chronic pancreatitis and pancreatic cancer. Puvanesswaray Ramakrishnan, et al. Acta Pharm Sin B. 2020 Mar;10(3):399-413. PMC7049637, F5
Pathway figure: Proposed mechanisms involved in the anti-fibrotic activity of embelin
